Curated chemical-gene interactions, Comparative Toxicogenomics Database
Organism: Mus musculus

Interactions in context:
- the compound inhibits the reaction [IL1A protein results in increased phosphorylation of IKBKB protein] (PMID 21138416)
- the compound promotes the reaction [MRT67307 inhibits the reaction [IL1A protein results in increased phosphorylation of IKBKB protein]] (PMID 21138416)
- [MRT67307 co-treated with the compound] inhibits the reaction [IL1A protein results in increased phosphorylation of IKBKG protein] (PMID 21138416)
- the compound inhibits the reaction [IL1A protein results in increased phosphorylation of NFKB1 protein] (PMID 21138416)
- the compound inhibits the reaction [IL1A protein results in increased phosphorylation of RELA protein] (PMID 21138416)
- the compound inhibits the reaction [IL1A protein results in increased phosphorylation of TANK protein] (PMID 21138416)
- MRT67307 promotes the reaction [the compound inhibits the reaction [IL1A protein results in increased phosphorylation of TANK protein]] (PMID 21138416)
- the compound inhibits the reaction [MRT67307 promotes the reaction [TNF protein results in increased phosphorylation of NFKB1 protein]] (PMID 21138416)
- the compound inhibits the reaction [TNF protein results in increased phosphorylation of NFKB1 protein] (PMID 21138416)

Compound: BI605906 (MeSH C556457)
